Gut microbiota L. reuteri metabolite indole-3 acetic acid (IAA) aggravates neuropsychiatric lupus in mice via the AHR/STAT3 pathway
Gut metabolite indole-3-acetic acid aggravates neuropsychiatric lupus via the AHR/STAT3 pathway in microglia. Yi Feng, et al. Commun Biol. 2026;9(NA). PMC12920695, F7

Gut microbiota L. reuteri metabolite IAA compromises the intestinal barrier integrity, indicated by decreased expression of Claudin-1, and Occludin, and increased MMP-9 and albumin leakage. IAA translocates to the brain and activates microglia via the AHR/STAT3 signaling pathway. This activation promotes the secretion of proinflammatory cytokines (IL-1β, IL-6, and TNF-α), leading to neuronal loss and behavioral deficits

Text mining of the figure suggests these Mus musculus genes: Ahr, Il1, Stat3
